Reaction: sulfur (MNXM1107418) + NAD(P)H (MNXM162231) = hydrogen sulfide (MNXM1366460) + NAD(P) (MNXM137)
Not balanced or not checked.

The same reaction in each source database:
- MetaCyc: hydrogen sulfide + NAD(P)+ <= sulfur(0) + NAD(P)H + H+

Names: NAD(P)H sulfur oxidoreductase (CoA-dependent)
EC numbers: 1.8.1.18 (NAD(P)H sulfur oxidoreductase (CoA-dependent))
Source identifiers: MetaCyc RXN-14537
MetaNetX MNXR118754
